MNXR180203: TR_met970_c_x

Reaction: 2-methylpropenoyl-CoA [side 1] = 2-methylpropenoyl-CoA [side 2]
Mass and charge balanced. Transport between compartments.
Compounds:
- 2-methylpropenoyl-CoA (MNXM1104781; chebi:62500), C25H36N7O17P3S, charge -4, SMILES C=C(C)C(=O)SCCNC(=O)CCNC(=O)[C@H](O)C(C)(C)COP(=O)([O-])OP(=O)([O-])OC[C@H]1O[C@@H](N2C=NC3=C2N=CN=C3N)[C@H](O)[C@@H]1OP(=O)([O-])[O-]

The same reaction in each source database:
- ModelSEED rxn32689 (TR_met970_c_x): Methacrylyl-CoA [inside] = Methacrylyl-CoA [outside]
- ModelSEED rxn32695 (TR_met970_c_m): Methacrylyl-CoA [inside] = Methacrylyl-CoA [outside]
